Reaction: NADH + H+ + 5alpha-Pregnane-21-ol-3,20-dione <-> NAD+ + 5alpha-Pregnan-3alpha,21-diol-20-one (SABIO-RK)

Mesocricetus auratus: 3alpha-hydroxysteroid dehydrogenase (A-specific) (EC 1.1.1.213). Source: Demonstration of 3 alpha(17 beta)-hydroxysteroid dehydrogenase distinct from 3 alpha-hydroxysteroid dehydrogenase in hamster liver (PMID 2317205).
  5alpha-Pregnan-3alpha,21-diol-20-one + NAD+ => NADH + 5alpha-Pregnane-21-ol-3,20-dione + H+; tissue liver; rate law Michaelis-Menten; pH 7.5, 25 °C; concentration(NAD+) 0.002 M, Km(5alpha-Pregnan-3alpha,21-diol-20-one) 2.5e-06 M, kcat 0.2667 s^-1, kcat/Km(5alpha-Pregnan-3alpha,21-diol-20-one) 1.067e+05 M^-1 s^-1, concentration(5alpha-Pregnan-3alpha,21-diol-20-one) 5e-07 to 5e-06 M
  NADH + H+ + 5alpha-Pregnane-21-ol-3,20-dione => NAD+ + 5alpha-Pregnan-3alpha,21-diol-20-one; tissue liver; rate law Michaelis-Menten; pH 7.5, 25 °C; concentration(5alpha-Pregnane-21-ol-3,20-dione) 1e-05 M, concentration(NADH) 0.0002 M, kcat 0.05 s^-1